A lipid-related gene of Homo sapiens (LIPID MAPS Proteome Database).

EC Number: 2.7.1.30
Catalytic Activity: ATP + glycerol = ADP + sn-glycerol 3- phosphate.
Pathway: Polyol metabolism; glycerol degradation via glycerol kinase pathway; sn-glycerol 3-phosphate from glycerol: step 1/1.
Similarity: Belongs to the FGGY kinase family.
BioCyc pathways: glycerol degradation I
GO function: ATP binding (IEA); glycerol kinase activity (IEA)
GO process: glycerol catabolic process (IEA)
Domains: Carbohydrate kinase, FGGY, C-terminal; Carbohydrate kinase, FGGY, N-terminal; Carbohydrate kinase, FGGY, conserved site

This is GK5, glycerol kinase 5 (putative) (Homo sapiens).